ANKFY1
Organism: Homo sapiens
Identifier: Q9P2R3
Protein name: Ankyrin repeat and FYVE domain-containing protein 1

Regulation collected from pathway and interaction resources:
- AR (Androgen receptor) regulates transcription of ANKFY1 [HTRIdb; PMID 20610535]
- Binding partners, no direction known: EHD1 [HINT, IntAct, Lit-BM-17; PMID 22284051, 27189942]; GABARAP [SPIKE; PMID 20562859]; RAB5A [DIP, HINT; PMID 15328530, 24102721]

Intercellular roles and location: intracellular